Text mining of the figure suggests these Homo sapiens genes: NAMPT, QPRT, NRK

Caption: Schematic representation of de novo and salvage pathways for NAD+ biosynthesis. In mammals, the de novo biosynthesis starts from l-tryptophan (Trp) which is enzymatically converted in a series of reactions to quinolinic acid (QA). Through quinolinate phosphoribosyltransferase (QPRT) enzyme activity, QA is converted to nicotinic acid mononucleotide (NAMN), which is then converted to nicotinic acid adenine dinucleotide (NAAD) by nicotinamide mononucleotide adenylyltransferase (NMNAT) enzyme. The final step in de novo biosynthesis is the amidation of NAAD by NAD synthase (NADS) which generates NAD+. The salvage pathway involves NAD+synthesis from its precursors, i.e. Nicotinic acid (NA), nicotinamide (NAM) or nicotinamide riboside (NR). NA is catalytically converted to NAMN by the action of nicotinic acid phosphoribosyltransferase (NAPT). NAM is converted by nicotinamide phosphoribosyltransferase (NAMPT) to nicotinamide mononucleotide (NMN), which is also the product of phosphorylation of NR by nicotinamide riboside kinase (NRK) enzyme. Finally, NAMN is converted to NAD by the action of NMNAT and NADS enzymes, whereas NMN is converted to NAD by the NMNAT enzyme. Multiple enzymes break-down NAD+ to produce NAM and ADP-ribosyl moiety, however only sirtuins are depicted in this figure
Paper: Emerging therapeutic roles for NAD+ metabolism in mitochondrial and age-related disorders. Sarika Srivastava. Clin Transl Med. 2016;5:25. PMC4963347, F2
Pathway figure: Schematic representation of de novo and salvage pathways for NAD+ biosynthesis
